MNXR123136: 3-hydroxyacyl-[acyl-carrier-protein] dehydratase

Reaction: O-[S-(3R)-hydroxy-(5Z)-dodecenoylpantetheine-4'-phosphoryl]-L-serine residue (MNXM10765) = O-[S-(2E,5Z-dodecadienoylpantetheine)-4'-phosphoryl]-L-serine residue (MNXM728013) + H2O (WATER)
Mass and charge balanced.
EC numbers: 4.2.1.59 (3-hydroxyacyl-[acyl-carrier-protein] dehydratase)

The same reaction in each source database:
- MetaCyc RXN0-2144: a (3R,5Z)-3-hydroxydodec-5-enoyl-[acp] => H2O + a (2E,5Z)-dodeca-3,5-dienoyl-[acp]
